2-Octaprenyl-3-methyl-5-hydroxy-6-methoxy-1,4-benzoquinone
KEGG compound C05815

[Properties]
  Formula: C48H72O4
  Exact mass: 712.5431
  Mol weight: 713.0829

[Cross-references]
  PubChem: 8110
  ChEBI: 27688
  3DMET: B00854
  NIKKAJI: J2.759.807B
